Pathway figure: IRE1Alpha-XBP1 pathway in glucose homeostasis
Paper: Stressed out about obesity: IRE1α-XBP1 in metabolic disorders. Haibo Sha, et al. Trends Endocrinol Metab. ;22(9):374-381. PMC3163776, F3
Text mining of the figure suggests these Homo sapiens genes: UNK, TRAF2, CALR, DNAJB9

Caption: The IRE1α-XBP1 pathway in glucose homeostasis. (a) ER stress triggers IRE1α-dependent JNK activation, which leads to Ser307 phosphorylation of IRS protein to promote insulin resistance. (b) In hepatocytes, the regulatory subunits of PI3K, p85α and p85κ, form heterodimers that dissociate upon insulin stimulation and interact with XBP1s to facilitate its nuclear translocation. Nuclear XBP1s then induces the expression of UPR target genes including chaperones and ERAD components, and improves insulin sensitivity. (c) In addition, nuclear XBP1s promotes glucose tolerance in the liver by interacting with FoxO1, a transcription factor governing gluconeogenesis, to induce its proteosomal degradation.
